Curated chemical-gene interactions, Comparative Toxicogenomics Database
Organism: Bombyx mori

The compound results in increased expression of mRNA:
- HSP70 (PMID 11599568)

Compound: Cycloheximide (MeSH D003513)
